Curated chemical-gene interactions, Comparative Toxicogenomics Database
Organism: Homo sapiens

The compound results in increased expression of protein:
- BAD, BAX, BBC3, CDKN1A, TP53 (PMID 19146838)

The compound results in increased cleavage of protein:
- CASP7, CASP8, CASP9 (PMID 19146838)

The compound results in decreased expression of protein:
- BCL2, BCL2L1 (PMID 19146838)

The compound affects the localization of protein:
- CYCS, DIABLO (PMID 19146838)

Interactions in context:
- TP53 protein promotes the reaction [the compound results in increased cleavage of CASP7 protein] (PMID 19146838)

Compound: anthraceno(1,2-c)(1,2,5)selenadiazolo-6,11-dione (MeSH C540917)
